A KEGG reference pathway (all organisms) (part 2 of 2)

Orthologs on the map:
Rho-associated protein kinase 1 (ROCK1, K04514) [EC 2.7.11.39]: human ROCK1, ROCK2
calcium/calmodulin-dependent protein kinase (CaM kinase) II (CAMK2, K04515) [EC 2.7.11.17]: human CAMK2A, CAMK2B, CAMK2D, CAMK2G
guanine nucleotide-binding protein G(I)/G(S)/G(T) subunit beta-1 (GNB1, K04536): human GNB1; budding yeast STE4
guanine nucleotide-binding protein G(I)/G(S)/G(T) subunit beta-2 (GNB2, K04537): human GNB2
guanine nucleotide-binding protein subunit beta-4 (GNB4, K04538): human GNB4
guanine nucleotide-binding protein subunit beta-5 (GNB5, K04539): human GNB5
guanine nucleotide-binding protein G(I)/G(S)/G(O) subunit gamma-3 (GNG3, K04540): human GNG3
guanine nucleotide-binding protein G(I)/G(S)/G(O) subunit gamma-4 (GNG4, K04541): human GNG4
guanine nucleotide-binding protein G(I)/G(S)/G(O) subunit gamma-5 (GNG5, K04542): human GNG5
guanine nucleotide-binding protein G(I)/G(S)/G(O) subunit gamma-7 (GNG7, K04543): human GNG7
guanine nucleotide-binding protein G(I)/G(S)/G(O) subunit gamma-8 (GNG8, K04544): human GNG8
guanine nucleotide-binding protein G(I)/G(S)/G(O) subunit gamma-10 (GNG10, K04545): human GNG10
guanine nucleotide-binding protein G(I)/G(S)/G(O) subunit gamma-11 (GNG11, K04546): human GNG11
guanine nucleotide-binding protein G(I)/G(S)/G(O) subunit gamma-13 (GNG13, K04547): human GNG13
guanine nucleotide-binding protein G(T) subunit gamma-T1 (GNGT1, K04548): human GNGT1
guanine nucleotide-binding protein G(I)/G(S)/G(O) subunit gamma-T2 (GNGT2, K04549): human GNGT2
Bcl-2-like 1 (apoptosis regulator Bcl-X) (BCL2L1, bcl-xL, K04570): human BCL2L1
guanine nucleotide-binding protein G(i) subunit alpha (GNAI, K04630): human GNAI1, GNAI2, GNAI3; budding yeast GPA2
guanine nucleotide-binding protein G(s) subunit alpha (GNAS, K04632): human GNAS
guanine nucleotide-binding protein G(q) subunit alpha (GNAQ, K04634): human GNAQ
guanine nucleotide-binding protein subunit alpha-11 (GNA11, K04635): human GNA11
guanine nucleotide-binding protein subunit alpha-13 (GNA13, K04639): human GNA13
bone morphogenetic protein 4 (BMP4, K04662): human BMP2, BMP4
TGF-beta receptor type-1 (TGFBR1, ALK5, K04674) [EC 2.7.11.30]: human TGFBR1
transcription factor Sp1 (SP1, K04684): human SP1
cyclin-dependent kinase inhibitor 2B (CDKN2B, P15, K04685): human CDKN2B
interferon gamma (IFNG, K04687): human IFNG
ribosomal protein S6 kinase beta (RPS6KB, K04688) [EC 2.7.11.1]: human RPS6KB1, RPS6KB2
signal transducer and activator of transcription 3 (STAT3, K04692): human STAT3
proto-oncogene serine/threonine-protein kinase Pim-1 (PIM1, K04702) [EC 2.7.11.1]: human PIM1
E3 ubiquitin-protein ligase CBL (CBL, K04707) [EC 2.3.2.27]: human CBLC, CBL, CBLB
E3 ubiquitin-protein ligase XIAP (XIAP, BIRC4, K04725) [EC 2.3.2.27]: human XIAP
BH3 interacting domain death agonist (BID, K04726): human BID
NF-kappa-B inhibitor alpha (NFKBIA, K04734): human NFKBIA
transcription factor p65 (RELA, K04735): human RELA
interleukin 3 (IL3, K04736): human IL3
interleukin 3 receptor alpha (IL3RA, CD123, K04737): human IL3RA
cytokine receptor common subunit beta (CSF2RB, IL3RB, K04738): human CSF2RB
interleukin 6 receptor (IL6R, CD126, K05055): human IL6R
interleukin 6 signal transducer (IL6ST, GP130, K05060): human IL6ST
granulocyte colony-stimulating factor receptor (CSF3R, CD114, K05061): human CSF3R
interleukin 12 receptor beta-1 (IL12RB1, CD212, K05063): human IL12RB1
interleukin 12 receptor beta-2 (IL12RB2, K05064): human IL12RB2
interleukin 23 receptor (IL23R, K05065): human IL23R
granulocyte-macrophage colony-stimulating factor receptor alpha (CSF2RA, GMCSFR, K05066): human CSF2RA
interleukin 5 receptor alpha (IL5RA, CD125, K05067): human IL5RA
interleukin 2 receptor alpha (IL2RA, CD25, K05068): human IL2RA
interleukin 2 receptor beta (IL2RB, CD122, K05069): human IL2RB
interleukin 2 receptor gamma (IL2RG, CD132, K05070): human IL2RG
interleukin 4 receptor (IL4R, CD124, K05071): human IL4R
interleukin 7 receptor (IL7R, CD127, K05072): human IL7R
interleukin 15 receptor alpha (IL15RA, CD215, K05074): human IL15RA
interleukin 13 receptor alpha-1 (IL13RA1, CD213A1, K05076): human IL13RA1
erythropoietin receptor (EPOR, K05079): human EPOR
receptor tyrosine-protein kinase erbB-2 (ERBB2, HER2, K05083) [EC 2.7.10.1]: human ERBB2
insulin-like growth factor 1 receptor (IGF1R, CD221, K05087) [EC 2.7.10.1]: human IGF1R
platelet-derived growth factor receptor beta (PDGFRB, CD140B, K05089) [EC 2.7.10.1]: human PDGFRB
macrophage colony-stimulating factor 1 receptor (CSF1R, FMS, K05090) [EC 2.7.10.1]: human CSF1R
proto-oncogene tyrosine-protein kinase Kit (KIT, SCFR, K05091) [EC 2.7.10.1]: human KIT
fms-related tyrosine kinase 3 (FLT3, FLK2, K05092) [EC 2.7.10.1]: human FLT3
fibroblast growth factor receptor 2 (FGFR2, CD332, K05093) [EC 2.7.10.1]: human FGFR2
fibroblast growth factor receptor 3 (FGFR3, CD333, K05094) [EC 2.7.10.1]: human FGFR3
fibroblast growth factor receptor 4 (FGFR4, CD334, K05095) [EC 2.7.10.1]: human FGFR4
FMS-like tyrosine kinase 4 (FLT4, VEGFR3, K05097) [EC 2.7.10.1]: human FLT4
proto-oncogene tyrosine-protein kinase Met (MET, HGFR, K05099) [EC 2.7.10.1]: human MET
anaplastic lymphoma kinase (ALK, CD246, K05119) [EC 2.7.10.1]: human ALK
proto-oncogene tyrosine-protein kinase Ret (RET, K05126) [EC 2.7.10.1]: human RET
interferon receptor 1 (IFNAR1, K05130): human IFNAR1
interferon receptor 2 (IFNAR2, K05131): human IFNAR2
interferon gamma receptor 1 (IFNGR1, CD119, K05132): human IFNGR1
interferon gamma receptor 2 (IFNGR2, K05133): human IFNGR2
interleukin 6 (IL6, K05405): human IL6
interleukin 12A (IL12A, K05406): human IL12A
interferon alpha (IFNA, K05414): human IFNA1, IFNA2, IFNA4, IFNA5, IFNA6, IFNA7, IFNA8, IFNA10, IFNA13, IFNA14, IFNA16, IFNA17, IFNA21
interleukin 12B (IL12B, K05425): human IL12B
interleukin 23 subunit alpha (IL23A, K05426): human IL23A
interleukin 5 (IL5, K05428): human IL5
interleukin 2 (IL2, K05429): human IL2
interleukin 4 (IL4, K05430): human IL4
interleukin 7 (IL7, K05431): human IL7
interleukin 15 (IL15, K05433): human IL15
interleukin 13 (IL13, K05435): human IL13
erythropoietin (EPO, K05437): human EPO
vascular endothelial growth factor A (VEGFA, K05448): human VEGFA
vascular endothelial growth factor C/D (VEGFC_D, K05449): human VEGFD, VEGFC
fms-related tyrosine kinase 3 ligand (FLT3LG, K05454): human FLT3LG
insulin-like growth factor 1 (IGF1, K05459): human IGF1
hepatocyte growth factor (HGF, K05460): human HGF
KIT ligand (KITLG, K05461): human KITLG
laminin, gamma 1 (LAMC1, K05635): human LAMC1
laminin, beta 1 (LAMB1, K05636): human LAMB1
laminin, alpha 1/2 (LAMA1_2, K05637): human LAMA1, LAMA2
nuclear factor erythroid 2-related factor 2 (NFE2L2, NRF2, K05638): human NFE2L2
cadherin 1, type 1, E-cadherin (CDH1, CDHE, K05689): human CDH1
catenin alpha (CTNNA, K05691): human CTNNA1, CTNNA2, CTNNA3
fibronectin 1 (FN1, K05717): human FN1
integrin beta 1 (ITGB1, CD29, K05719): human ITGB1
focal adhesion kinase 1 (PTK2, FAK, K05725) [EC 2.7.10.2]: human PTK2
phosphatidylinositol phospholipase C, beta (PLCB, K05858) [EC 3.1.4.11]: human PLCB1, PLCB2, PLCB3, PLCB4
phosphatidylinositol phospholipase C, gamma-2 (PLCG2, K05859) [EC 3.1.4.11]: human PLCG2
delta (DLL, K06051): human DLL3, DLL1, DLL4
jagged-1 (JAG1, CD339, K06052): human JAG1, JAG2
hairy and enhancer of split 1 (HES1, K06054): human HES1
hairy and enhancer of split 5 (HES5, K06055): human HES5
histone deacetylase 1/2 (HDAC1_2, K06067) [EC 3.5.1.98]: human HDAC1, HDAC2; budding yeast RPD3
patched 1 (PTCH1, K06225): human PTCH1
smoothened (SMO, K06226): human SMO
suppressor of fused (SUFU, K06229): human SUFU
zinc finger protein GLI3 (GLI3, K06230): human GLI3
hedgehog interacting protein (HHIP, K06231): human HHIP
collagen type IV alpha (COL4A, K06237): human COL4A1, COL4A2, COL4A3, COL4A4, COL4A5, COL4A6
laminin, alpha 3/5 (LAMA3_5, K06240): human LAMA3, LAMA5
laminin, alpha 4 (LAMA4, K06241): human LAMA4
laminin, beta 2 (LAMB2, K06243): human LAMB2
laminin, beta 3 (LAMB3, K06244): human LAMB3
laminin, beta 4 (LAMB4, K06245): human LAMB4
laminin, gamma 2 (LAMC2, K06246): human LAMC2
laminin, gamma 3 (LAMC3, K06247): human LAMC3
integrin alpha 2B (ITGA2B, CD41, K06476): human ITGA2B
integrin alpha 2 (ITGA2, CD49b, K06481): human ITGA2
integrin alpha 3 (ITGA3, CD49c, K06482): human ITGA3
integrin alpha 6 (ITGA6, CD49f, K06485): human ITGA6
integrin alpha V (ITGAV, CD51, K06487): human ITGAV
retinoblastoma-associated protein (RB1, K06618): human RB1
abelson tyrosine-protein kinase 1 (ABL1, K06619) [EC 2.7.10.2]: human ABL1
transcription factor E2F3 (K06620): human E2F1, E2F3
cyclin-dependent kinase inhibitor 2A (CDKN2A, P16, K06621): human CDKN2A
cyclin-dependent kinase inhibitor 1B (CDKN1B, P27, K06624): human CDKN1B
cyclin-dependent kinase inhibitor 1A (CDKN1A, P21, K06625): human CDKN1A
G1/S-specific cyclin-E1 (CCNE, K06626): human CCNE1, CCNE2
cyclin-A (CCNA, K06627): human CCNA2, CCNA1
E3 ubiquitin-protein ligase Mdm2 (MDM2, K06643) [EC 2.3.2.27]: human MDM2
deleted in colorectal carcinoma (DCC, K06765): human DCC
forkhead box protein O1 (FOXO1, K07201): human FOXO1
serine/threonine-protein kinase mTOR (MTOR, FRAP, K07203) [EC 2.7.11.1]: human MTOR; budding yeast TOR1, TOR2
inhibitor of nuclear factor kappa-B kinase subunit beta (IKBKB, IKKB, K07209) [EC 2.7.11.10]: human IKBKB
inhibitor of nuclear factor kappa-B kinase subunit gamma (IKBKG, IKKG, K07210): human IKBKG
MFS transporter, SP family, solute carrier family 2 (facilitated glucose transporter), member 1 (SLC2A1, GLUT1, K07299): human SLC2A1
Rho guanine nucleotide exchange factor 12 (ARHGEF12, LARG, K07532): human ARHGEF12
guanine nucleotide-binding protein G(I)/G(S)/G(T) subunit beta-3 (GNB3, K07825): human GNB3
guanine nucleotide-binding protein G(I)/G(S)/G(O) subunit gamma-2 (GNG2, K07826): human GNG2
GTPase KRas (KRAS, KRAS2, K07827): human KRAS; budding yeast RAS2, RAS1
GTPase NRas (NRAS, K07828): human NRAS
Ras-related protein Ral-A (RALA, K07834): human RALA
Ras-related protein Ral-B (RALB, K07835): human RALB
Ras-related C3 botulinum toxin substrate 2 (RAC2, K07860): human RAC2
Ras-related C3 botulinum toxin substrate 3 (RAC3, K07861): human RAC3
Ras association domain-containing protein 5 (RASSF5, RAPL, K08015): human RASSF5
adenylate cyclase 1 (ADCY1, K08041) [EC 4.6.1.1]: human ADCY1
adenylate cyclase 2 (ADCY2, K08042) [EC 4.6.1.1]: human ADCY2
adenylate cyclase 3 (ADCY3, K08043) [EC 4.6.1.1]: human ADCY3
adenylate cyclase 4 (ADCY4, K08044) [EC 4.6.1.1]: human ADCY4
adenylate cyclase 5 (ADCY5, K08045) [EC 4.6.1.1]: human ADCY5
adenylate cyclase 6 (ADCY6, K08046) [EC 4.6.1.1]: human ADCY6
adenylate cyclase 7 (ADCY7, K08047) [EC 4.6.1.1]: human ADCY7
adenylate cyclase 8 (ADCY8, K08048) [EC 4.6.1.1]: human ADCY8
adenylate cyclase 9 (ADCY9, K08049) [EC 4.6.1.1]: human ADCY9
hypoxia-inducible factor 1 alpha (HIF1A, K08268): human HIF1A
runt-related transcription factor 1 (RUNX1, AML1, K08367): human RUNX1
lysophosphatidic acid receptor 5 (LPAR5, GPR92, K08390): human LPAR5
retinoid X receptor alpha (RXRA, NR2B1, K08524): human RXRA
retinoid X receptor beta (RXRB, NR2B2, K08525): human RXRB
retinoid X receptor gamma (RXRG, NR2B3, K08526): human RXRG
retinoic acid receptor alpha (RARA, NR1B1, K08527): human RARA
retinoic acid receptor beta (RARB, NR1B2, K08528): human RARB
peroxisome proliferator-activated receptor gamma (NR1C3, PPARG, K08530): human PPARG
estrogen receptor alpha (ESR1, NR3A1, K08550): human ESR1
estrogen receptor beta (ESR2, NR3A2, K08551): human ESR2
androgen receptor (AR, NR3C4, K08557): human AR
baculoviral IAP repeat-containing protein 5 (BIRC5, K08731): human BIRC5
ral guanine nucleotide dissociation stimulator (RALGDS, K08732): human RALGDS
DCC-interacting protein 13 alpha (APPL1, DIP13A, K08733): human APPL1
DNA mismatch repair protein MLH1 (MLH1, K08734): human MLH1; budding yeast MLH1
DNA mismatch repair protein MSH2 (MSH2, K08735): human MSH2; budding yeast MSH2
DNA mismatch repair protein MSH3 (MSH3, K08736): human MSH3; budding yeast MSH3
DNA mismatch repair protein MSH6 (MSH6, K08737): human MSH6; budding yeast MSH6
cytochrome c (CYC, K08738): human CYCS; budding yeast CYC7, CYC1
RalA-binding protein 1 (RALBP1, K08773): human RALBP1
transforming growth factor, alpha (TGFA, K08774): human TGFA
breast cancer 2 susceptibility protein (BRCA2, FANCD1, K08775): human BRCA2
death-associated protein kinase (DAPK, K08803) [EC 2.7.11.1]: human DAPK1, DAPK3, DAPK2
proto-oncogene serine/threonine-protein kinase Pim-2 (PIM2, K08806) [EC 2.7.11.1]: human PIM2
A-Raf proto-oncogene serine/threonine-protein kinase (ARAF, ARAF1, K08845) [EC 2.7.11.1]: human ARAF
breakpoint cluster region protein (BCR1, BCR, K08878) [EC 2.7.11.1]: human BCR
CCAAT/enhancer binding protein (C/EBP), alpha (CEBPA, K09055): human CEBPA
hairy and enhancer of split related with YRPW motif (HEY, K09091): human HEY1, HEY2, HEYL
hypoxia-inducible factor 2 alpha (HIF2A, EPAS1, K09095): human EPAS1
aryl hydrocarbon receptor nuclear translocator (ARNT, K09097): human ARNT
nuclear receptor coactivator 1 (NCOA1, SRC1, K09101) [EC 2.3.1.48]: human NCOA1
coiled-coil domain-containing protein 6 (CCDC6, PTC, K09288): human CCDC6
nuclear receptor coactivator 4 (NCOA4, PTC3, K09289): human NCOA4
tropomyosin 3 (TPM3, K09290): human TPM3
nucleoprotein TPR (TPR, MLP1, K09291): human TPR; budding yeast MLP2, MLP1
protein TFG (TFG, K09292): human TFG
paired box protein 8 (PAX8, K09293): human PAX8
homeobox protein Nkx-3.1 (NKX3-1, K09348): human NKX3-1
transcription factor E2F2 (K09389): human E2F2
transcription factor PU.1 (SPI1, K09438): human SPI1
microphthalmia-associated transcription factor (MITF, K09455): human MITF
heat shock protein 90kDa beta (HSP90B, TRA1, K09487): human HSP90B1
hypoxia-inducible factor prolyl hydroxylase (EGLN, HPH, K09592) [EC 1.14.11.29]: human EGLN2, EGLN3, EGLN1
angiotensinogen (AGT, SERPINA8, K09821): human AGT
TNF receptor-associated factor 4 (TRAF4, K09848): human TRAF4
TNF receptor-associated factor 5 (TRAF5, K09849): human TRAF5
Ras association domain-containing protein 1 (RASSF1, K09850): human RASSF1
interleukin 8 (IL8, CXCL8, K10030): human CXCL8
C-X-C motif chemokine 12 (CXCL12, K10031): human CXCL12
CBFA2/RNUX1 translocation partner 1 (RUNX1T1, CBFA2T1, K10053): human RUNX1T1
E3 SUMO-protein ligase PML (PML, TRIM19, K10054) [EC 2.3.2.-]: human PML
zinc finger and BTB domain-containing protein 16 (ZBTB16, PLZF, K10055): human ZBTB16
junction plakoglobin (JUP, PG, K10056): human JUP
phorbol-12-myristate-13-acetate-induced protein 1 (PMAIP1, NOXA, K10131): human PMAIP1
Bcl-2-binding component 3 (BBC3, PUMA, K10132): human BBC3
DNA damage-binding protein 2 (DDB2, K10140): human DDB2
G1/S-specific cyclin-D2 (CCND2, K10151): human CCND2
G1/S-specific cyclin-D3 (CCND3, K10152): human CCND3
kelch-like protein 19 (KLHL19, KEAP1, K10456): human KEAP1
zinc finger and BTB domain-containing protein 17 (ZBTB17, MIZ1, K10500): human ZBTB17
patched 2 (PTCH2, K11101): human PTCH2
telomerase reverse transcriptase (TERT, EST2, K11126) [EC 2.7.7.49]: human TERT; budding yeast EST2
Janus kinase 1 (JAK1, K11217) [EC 2.7.10.2]: human JAK1
Janus kinase 3 (JAK3, K11218) [EC 2.7.10.2]: human JAK3
signal transducer and activator of transcription 1 (STAT1, K11220): human STAT1
signal transducer and activator of transcription 2 (STAT2, K11221): human STAT2
signal transducer and activator of transcription 4 (STAT4, K11222): human STAT4
signal transducer and activator of transcription 5A (STAT5A, K11223): human STAT5A
signal transducer and activator of transcription 5B (STAT5B, K11224): human STAT5B
signal transducer and activator of transcription 6 (STAT6, K11225): human STAT6
nuclear receptor coactivator 3 (NCOA3, ACTR, K11256) [EC 2.3.1.48]: human NCOA3
prostaglandin-endoperoxide synthase 2 (PTGS2, COX2, K11987) [EC 1.14.99.1]: human PTGS2
sonic hedgehog (SHH, K11988): human SHH
Rho guanine nucleotide exchange factor 1 (ARHGEF1, K12330): human ARHGEF1
Rho guanine nucleotide exchange factor 11 (ARHGEF11, K12331): human ARHGEF11
RAS guanyl-releasing protein 2 (RASGRP2, K12361): human RASGRP2
RAS guanyl-releasing protein 3 (RASGRP3, K12362): human RASGRP3
RAS guanyl-releasing protein 4 (RASGRP4, K12363): human RASGRP4
nitric-oxide synthase, inducible (NOS2, K13241) [EC 1.14.13.39]: human NOS2
transforming growth factor beta-1 (TGFB1, K13375): human TGFB1
transforming growth factor beta-2 (TGFB2, K13376): human TGFB2
transforming growth factor beta-3 (TGFB3, K13377): human TGFB3
insulin-like growth factor 2 (IGF2, K13769): human IGF2
Bcl-2 homologous antagonist/killer (BAK, BAK1, K14021): human BAK1
echinoderm microtubule-associated protein-like 4 (EML4, K15420): human EML4
aryl hydrocarbon receptor nuclear translocator 2 (ARNT2, K15589): human ARNT2
baculoviral IAP repeat-containing protein 2/3 (BIRC2_3, K16060): human BIRC2, BIRC3
baculoviral IAP repeat-containing protein 7/8 (BIRC7_8, K16061): human BIRC8, BIRC7
Bcl-2-like protein 11 (BCL2L11, BIM, K16341): human BCL2L11
endothelin-1 (EDN1, K16366): human EDN1
zinc finger protein GLI1 (GLI1, K16797): human GLI1
zinc finger protein GLI2 (GLI2, K16798): human GLI2
vascular endothelial growth factor B (VEGFB, K16858): human VEGFB
placenta growth factor (PGF, K16859): human PGF
platelet-derived growth factor subunit B (PDGFB, K17386): human PDGFB
Rho-associated protein kinase 2 (ROCK2, K17388) [EC 2.7.11.39]: human ROCK2
transcription factor E2F1 (K17454): human E2F1
fibroblast growth factor 1 (FGF1, K18496): human FGF1
fibroblast growth factor 2 (FGF2, K18497): human FGF2
kinesin family member 7 (KIF7, K18806): human KIF7
pleckstrin homology domain-containing family G member 5 (PLEKHG5, K19464): human PLEKHG5
classical protein kinase C beta type (PRKCB, K19662) [EC 2.7.11.13]: human PRKCB
classical protein kinase C gamma type (PRKCG, K19663) [EC 2.7.11.13]: human PRKCG
Notch 2 (NOTCH2, K20994): human NOTCH2
Notch 3 (NOTCH3, K20995): human NOTCH3
Notch 4 (NOTCH4, K20996): human NOTCH4
bone morphogenetic protein 2 (BMP2, K21283): human BMP2
jagged-2 (JAG2, K21635): human JAG2
thioredoxin reductase (NADPH) (TXNRD, K22182) [EC 1.8.1.9]: human TXNRD2, TXNRD3, TXNRD1
telomerase RNA component (TERC, K22183): human TERC
fibroblast growth factor 23 (FGF23, K22428): human FGF23
fibroblast growth factor 21 (FGF21, K22429): human FGF21
fibroblast growth factor 19 (FGF19, K22603): human FGF19
mothers against decapentaplegic homolog 3 (SMAD3, K23605): human SMAD3
glutathione S-transferase P (GSTP, K23790) [EC 2.5.1.18]: human GSTP1

Compounds:
Hydrogen peroxide (C00027)
DNA (C00039)
Calcium cation (C00076)
Fumarate (C00122)
(S)-Malate (C00149)
Diacylglycerol (C00165)
Cholesterol (C00187)
Androstenedione (C00280)
Progesterone (C00410)
Phosphatidate (C00416)
Nitric oxide (C00533)
Testosterone (C00535)
3',5'-Cyclic AMP (C00575)
Prostaglandin E2 (C00584)
1-Acyl-sn-glycerol 3-phosphate (C00681)
Superoxide (C00704)
Cortisol (C00735)
Cortisone (C00762)
Retinoate (C00777)
Estradiol-17beta (C00951)
Dehydroepiandrosterone (C01227)
D-myo-Inositol 1,4,5-trisphosphate (C01245)
Acrolein (C01471)
Dihydrotestosterone (C03917)
Phosphatidylinositol-3,4,5-trisphosphate (C05981)
Flutamide (C07653)
9-cis-Retinoic acid (C15493)
2-Amino-1-methyl-6-phenylimidazo[4,5-b]pyridine (C16038)
Hydroxyl radical (C16844)
Hydroperoxyl radical (C21641)
4-Hydroxynonenal (C21642)

Name of this pathway: Pathways in cancer
KEGG reference pathway map05200
